fatty acid salvage in an organism that the file does not name
Subsystem of OptFlux repository model iCyn731, a genome-scale metabolic model of an organism that the file does not name. It holds 1 reaction and 5 genes.
The model file names no subsystems; reactions are grouped by the subsystem or pathway that their identifiers have in BiGG, VMH, KEGG or MetaCyc, so a group may be only a fragment of its pathway.

reaction | equation | compartment | EC | gene rule | PMID
fatty-acid--CoA ligase (decanoate), peroxisomal | H+ + ATP + CoA + Decanoate => PPi + AMP + Decanoyl-CoA | cytosol | 6.2.1.3 | Cyan7425_1330 or Cyan7425_2876 or Cyan7425_4979 or Cyan7425_0001 or Cyan7425_3066 | -

Genes: Cyan7425_1330, Cyan7425_2876, Cyan7425_4979, Cyan7425_0001, Cyan7425_3066